transcriptional regulator ATRX
KEGG ortholog K10779
Symbol: ATRX

Pathways
  Cell cycle (map04110)

Diseases
  Pancreatic neuroendocrine tumor (H00045)
  Thalassemia (H00228)
  ATR-X syndrome (H01752)
  X-linked intellectual disability-hypotonic facies syndrome (H02583)

Functional classification
  KEGG Orthology (KO) > Brite Hierarchies > Protein families: genetic information processing > Transcription factors
  KEGG Orthology (KO) > Brite Hierarchies > Protein families: genetic information processing > Chromosome and associated proteins
  Transcription factors > Eukaryotic type > Zinc finger > Cys4 GATA-factors
  Chromosome and associated proteins > Eukaryotic type > Heterochromatin formation proteins > Other heterochromatin formation proteins

Genes in model organisms
  Homo sapiens (human): ATRX
  Mus musculus (house mouse): Atrx
  Drosophila melanogaster (fruit fly): XNP
  Caenorhabditis elegans (nematode): xnp-1
  Arabidopsis thaliana (thale cress): ATRX
  Rattus norvegicus (rat): Atrx
  Danio rerio (zebrafish): atrx, atrxl
  Oryza sativa japonica (Japanese rice): 4348805

References
  De La Fuente R et al. Role of ATRX in chromatin structure and function: implications for chromosome instability and human disease. Reproduction 142:221-34 (2011) doi:10.1530/REP-10-0380
  Picketts DJ et al. ATRX encodes a novel member of the SNF2 family of proteins: mutations point to a common mechanism underlying the ATR-X syndrome. Hum Mol Genet 5:1899-907 (1996) PMID:8968741
